L-lysine biosynthesis via DAP pathway in Saccharophagus degradans (strain 2-40 / ATCC 43961 / DSM 17024)

Class: Amino-acid biosynthesis

Sub-pathway: (S)-tetrahydrodipicolinate from L-aspartate
Step 3 of 4: 4-hydroxy-tetrahydrodipicolinate synthase, gene dapA (Sde_2622), UniProt Q21HE7, EC 4.3.3.7
  L-aspartate 4-semialdehyde + pyruvate = (2S,4S)-4-hydroxy-2,3,4,5-tetrahydrodipicolinate + H2O + H(+) [RHEA:34171]
  Location: Cytoplasm
  Function: Catalyzes the condensation of (S)-aspartate-beta-semialdehyde [(S)-ASA] and pyruvate to 4-hydroxy-tetrahydrodipicolinate (HTPA).
  Evidence for the pathway: by sequence model
Step 4 of 4: 4-hydroxy-tetrahydrodipicolinate reductase, gene dapB (Sde_2730), UniProt Q21H39, EC 1.17.1.8
  (S)-2,3,4,5-tetrahydrodipicolinate + NAD(+) + H2O = (2S,4S)-4-hydroxy-2,3,4,5-tetrahydrodipicolinate + NADH + H(+) [RHEA:35323]
  (S)-2,3,4,5-tetrahydrodipicolinate + NADP(+) + H2O = (2S,4S)-4-hydroxy-2,3,4,5-tetrahydrodipicolinate + NADPH + H(+) [RHEA:35331]
  Location: Cytoplasm
  Evidence for the pathway: by sequence model

Sub-pathway: LL-2,6-diaminopimelate from (S)-tetrahydrodipicolinate (succinylase route)
Step 3 of 3: Succinyl-diaminopimelate desuccinylase, gene dapE (Sde_2607), UniProt Q21HG2, EC 3.5.1.18
  N-succinyl-(2S,6S)-2,6-diaminopimelate + H2O = (2S,6S)-2,6-diaminopimelate + succinate [RHEA:22608]
  Cofactors: Zn(2+), Co(2+)
  Function: Catalyzes the hydrolysis of N-succinyl-L,L-diaminopimelic acid (SDAP), forming succinate and LL-2,6-diaminopimelate (DAP), an intermediate involved in the bacterial biosynthesis of lysine and meso-diaminopimelic acid, an essential component of bacterial cell walls.
  Evidence for the pathway: by sequence model

Sub-pathway: DL-2,6-diaminopimelate from LL-2,6-diaminopimelate
Step 1 of 1: Diaminopimelate epimerase, gene dapF (Sde_0237), UniProt Q21P78, EC 5.1.1.7
  (2S,6S)-2,6-diaminopimelate = meso-2,6-diaminopimelate [RHEA:15393]
  Location: Cytoplasm
  Function: Catalyzes the stereoinversion of LL-2,6-diaminopimelate (L,L-DAP) to meso-diaminopimelate (meso-DAP), a precursor of L-lysine and an essential component of the bacterial peptidoglycan.
  Evidence for the pathway: by sequence model
